Pathway figure: Overview of prominent metabolic and medically relevant features of C
Paper: Complete genome sequence, lifestyle, and multi-drug resistance of the human pathogen Corynebacterium resistens DSM 45100 isolated from blood samples of a leukemia patient. Jasmin Schröder, et al. BMC Genomics. 2012;13:141-141. PMC3350403, F6
Candidate Homo sapiens genes, from OCR of the figure and alias matching: AKR1B10, H6PD, FADD

Caption: Overview of prominent metabolic and medically relevant features of C. resistens DSM 45100 deduced from the complete genome sequence. Metabolic features associated with carbohydrate metabolism, histidine utilization, sulfate reduction, fatty acid metabolism, mycolic acid biosynthesis, and pilus formation are shown. Relevant proteins assigned to these processes are labeled by yellow boxes; relevant transport systems are shown as blue circles. The predicted virulence factors are probably secreted by the machinery of the general secretory pathway (Sec system). The role of the predicted virulence factors in ensuring the availability of exogenous fatty acids for growth of C. resistens is remarkable. The presence of pJA144188 in C. resistens DSM 45100 is indicated and the encoded antibiotic resistance proteins are listed. The role of the Tet(W) protein in ribosomal protection of C. resistens DSM 45100 is highlighted, as it is most likely responsible for the clinically relevant resistance to minocycline.
